Candidate Homo sapiens genes, from OCR of the figure and alias matching: NF2, ABCD1, FADD, YWHAQ, ACD, VCAN, ADCY10, ACSM3, SDHB, PHKA2, ENO2, ENO1, PLK1, PAH, RASA1, ENO4, ENO3, POMC, MB

Caption: Visualisation of differences in glycolysis, TCA-cycle, valine metabolism and erythromycin biosynthesis at three omics levels. Presented data is from fermentation time point t2. Node (label) legend: circle: gene (locus tag), blue rectangle: protein (protein name), yellow octangle: metabolite (metabolite name). Circle centre and rim colours represent log2 (fold change between HP and WT) for gene and protein expression, respectively (see colour key). A red arrow next to a circle indicates upregulation in our 2D gel experiment, and a green arrow indicates downregulation. Gene mutations in the HP strain are indicated by magenta coloured gene labels. The inset shows a schematic representation of the proposed changes in metabolic flow between HP and WT strains. In the HP strain, key points of entry into the TCA cycle are likely restricted due to downregulation of pdh, sdh, and fdh (shown as thin red lines). Combined with the upregulation of ilvB, this could divert the flow of metabolites towards the biosynthesis/degradation pathway of branched-chain amino acids (shown as thick blue lines), resulting in increased supply of methylmalonyl-CoA and propionyl-CoA, key precursors for erythromycin synthesis
Paper: Integrated omics approaches provide strategies for rapid erythromycin yield increase in Saccharopolyspora erythraea. Katarina Karničar, et al. Microb Cell Fact. 2016;15:93. PMC4891893, F5
Pathway figure: Visualisation of differences in glycolysis, TCA-cycle, valine metabolism and erythromycin biosynthesis at three omics levels
